Category: polyserase
Organism: Homo sapiens
Source: OmniPath, functional category of intercellular communication
Parent category: secreted peptidase

Members (1):
- PRSS36